microRNA: hsa-miR-6852-3p
Species: Mus musculus
Database: miRTarBase
Content: experimentally tested microRNA to target interactions; genes are those of the organism named

Weak evidence from HITS-CLIP聽, PMID 24038734 (1):
- Slfn5 (schlafen 5)
